NAAA (Homo sapiens): relations recorded in Comparative Toxicogenomics Database
Gene-to-gene relations here were derived automatically, often by joining two papers through a shared chemical. They need not mean that one gene acts on the other.

NAAA has its expression controlled by NOG [PMID 27188386].
NAAA is affected by 17beta-estradiol [PMID 20660070]; Arsenic Trioxide [PMID 22521957]; N(alpha)-methyl-L-tryptophan [PMID 31054353]; Zinc deficiency [PMID 18356318]; all-trans-retinoic acid [PMID 33167477]; benzene [PMID 20036648]; bis(2-ethylhexyl) phthalate [PMID 31163220]; cisplatin [PMID 27594783]; copper(II) sulfate [PMID 19549813]; cyclosporin A [PMID 20106945, 25562108]; dorsomorphin [PMID 27188386]; genistein [PMID 20884965]; nickel sulfate [PMID 16780908]; potassium chromate [PMID 22714537]; progesterone [PMID 17404688, 20660070]; sunitinib [PMID 31533062]; temozolomide [PMID 31758290]; thimerosal [PMID 27188386]; trichostatin A [PMID 24935251]; triclosan [PMID 30510588]; valproic acid [PMID 24383497, 26272509, 27188386].